OptFlux repository model iCyn731: Metabolism of xenobiotics by cytochrome P450
Organism: an organism that the file does not name
25 reactions and 7 genes.
The model file names no subsystems; reactions are grouped by the subsystem or pathway that their identifiers have in BiGG, VMH, KEGG or MetaCyc, so a group may be only a fragment of its pathway.

1. Trichloroethanol:NAD+ oxidoreductase, EC 1.1.1.1
   NADH + H+ + Chloral hydrate → H2O + NAD + Trichloroethanol  (cytosol)
   Genes: Cyan7425_4050

2. benzo[a]pyrene-7,8-oxide hydrolase, EC 3.3.2.9
   H2O + Benzo[a]pyrene-7,8-oxide ⇌ Benzo[a]pyrene-7,8-diol  (cytosol)
   Genes: Cyan7425_0214

3. Benzo[a]pyrene-7,8-diol:glutathione R-transferase, EC 2.5.1.18
   GSH + Benzo[a]pyrene-7,8-diol ⇌ H2O + 7,8-Dihydro-7-hydroxy-8-S-glutathionyl-benzo[a]pyrene  (cytosol)
   Genes: (Cyan7425_0354 or Cyan7425_2389) and (Cyan7425_0503) and (Cyan7425_2004 or Cyan7425_2583)

4. bromobenzene-2,3-oxide hydrolase, EC 3.3.2.9
   H2O + Bromobenzene-2,3-oxide ⇌ Bromobenzene-2,3-dihydrodiol  (cytosol)
   Genes: Cyan7425_0214

5. bromobenzene-3,4-oxide hydrolase, EC 3.3.2.9
   H2O + Bromobenzene-3,4-oxide ⇌ Bromobenzene-3,4-dihydrodiol  (cytosol)
   Genes: Cyan7425_0214

6. 1-nitronaphthalene-5,6-oxide hydrolase, EC 3.3.2.9
   H2O + 1-Nitronaphthalene-5,6-oxide ⇌ 1,2-Dihydro-5-nitro-1,2-naphthalenediol  (cytosol)
   Genes: Cyan7425_0214

7. (1S,2R)-naphthalene 1,2-oxide hydrolase, EC 3.3.2.9
   H2O + (1S,2R)-Naphthalene epoxide ⇌ 1,2-Dihydronaphthalene-1,2-diol  (cytosol)
   Genes: Cyan7425_0214

8. (1R,2S)-naphthalene 1,2-oxide hydrolase, EC 3.3.2.9
   H2O + (1R,2S)-Naphthalene epoxide ⇌ 1,2-Dihydronaphthalene-1,2-diol  (cytosol)
   Genes: Cyan7425_0214

9. 2,2-Dichloroacetaldehyde:glutathione R-transferase, EC 2.5.1.18
   S-(2,2-Dichloro-1-hydroxy)ethyl glutathione → GSH + 2,2-Dichloroacetaldehyde  (cytosol)
   Genes: (Cyan7425_0354 or Cyan7425_2389) and (Cyan7425_0503) and (Cyan7425_2004 or Cyan7425_2583)

10. 2-Bromoacetaldehyde:glutathione R-transferase, EC 2.5.1.18
   GSH + 2-Bromoacetaldehyde ⇌ H+ + HBr + S-(Formylmethyl)glutathione  (cytosol)
   Genes: (Cyan7425_0354 or Cyan7425_2389) and (Cyan7425_0503) and (Cyan7425_2004 or Cyan7425_2583)

11. 1,2-Dibromoethane:glutathione R-transferase, EC 2.5.1.18
   GSH + 1,2-Dibromoethane ⇌ H+ + 2 HBr + Glutathione episulfonium ion  (cytosol)
   Genes: (Cyan7425_0354 or Cyan7425_2389) and (Cyan7425_0503) and (Cyan7425_2004 or Cyan7425_2583)

12. Trichloroethene:glutathione R-transferase, EC 2.5.1.18
   GSH + TCE ⇌ H+ + Cl- + DCVG  (cytosol)
   Genes: (Cyan7425_0354 or Cyan7425_2389) and (Cyan7425_0503) and (Cyan7425_2004 or Cyan7425_2583)

13. Chloroacetyl chloride:glutathione R-transferase, EC 2.5.1.18
   GSH + Chloroacetyl chloride ⇌ H+ + Cl- + S-(2-Chloroacetyl)glutathione  (cytosol)
   Genes: (Cyan7425_0354 or Cyan7425_2389) and (Cyan7425_0503) and (Cyan7425_2004 or Cyan7425_2583)

14. 1,1-Dichloroethylene epoxide:glutathione R-transferase, EC 2.5.1.18
   GSH + 2,2-Dichlorooxirane ⇌ H+ + Cl- + 2-(S-Glutathionyl)acetyl chloride  (cytosol)
   Genes: (Cyan7425_0354 or Cyan7425_2389) and (Cyan7425_0503) and (Cyan7425_2004 or Cyan7425_2583)

15. 2-(S-Glutathionyl)acetyl chloride:glutathione R-transferase, EC 2.5.1.18
   GSH + 2-(S-Glutathionyl)acetyl chloride ⇌ H+ + Cl- + 2-(S-Glutathionyl)acetyl glutathione  (cytosol)
   Genes: (Cyan7425_0354 or Cyan7425_2389) and (Cyan7425_0503) and (Cyan7425_2004 or Cyan7425_2583)

16. Benzo[a]pyrene-4,5-oxide:glutathione R-transferase, EC 2.5.1.18
   GSH + Benzo[a]pyrene-4,5-oxide ⇌ 4,5-Dihydro-4-hydroxy-5-S-glutathionyl-benzo[a]pyrene  (cytosol)
   Genes: (Cyan7425_0354 or Cyan7425_2389) and (Cyan7425_0503) and (Cyan7425_2004 or Cyan7425_2583)

17. Bromobenzene-2,3-oxide:glutathione R-transferase, EC 2.5.1.18
   GSH + Bromobenzene-2,3-oxide ⇌ 2,3-Dihydro-2-S-glutathionyl-3-hydroxy bromobenzene  (cytosol)
   Genes: (Cyan7425_0354 or Cyan7425_2389) and (Cyan7425_0503) and (Cyan7425_2004 or Cyan7425_2583)

18. Bromobenzene-3,4-oxide:glutathione R-transferase, EC 2.5.1.18
   GSH + Bromobenzene-3,4-oxide ⇌ 3,4-Dihydro-3-hydroxy-4-S-glutathionyl bromobenzene  (cytosol)
   Genes: (Cyan7425_0354 or Cyan7425_2389) and (Cyan7425_0503) and (Cyan7425_2004 or Cyan7425_2583)

19. 1-Nitronaphthalene-5,6-oxide:glutathione R-transferase, EC 2.5.1.18
   GSH + 1-Nitronaphthalene-5,6-oxide ⇌ 1-Nitro-5-glutathionyl-6-hydroxy-5,6-dihydronaphthalene  (cytosol)
   Genes: (Cyan7425_0354 or Cyan7425_2389) and (Cyan7425_0503) and (Cyan7425_2004 or Cyan7425_2583)

20. 1-Nitronaphthalene-5,6-oxide:glutathione R-transferase, EC 2.5.1.18
   GSH + 1-Nitronaphthalene-5,6-oxide ⇌ 1-Nitro-5-hydroxy-6-glutathionyl-5,6-dihydronaphthalene  (cytosol)
   Genes: (Cyan7425_0354 or Cyan7425_2389) and (Cyan7425_0503) and (Cyan7425_2004 or Cyan7425_2583)

21. 1-Nitronaphthalene-7,8-oxide:glutathione R-transferase, EC 2.5.1.18
   GSH + 1-Nitronaphthalene-7,8-oxide ⇌ 1-Nitro-7-glutathionyl-8-hydroxy-7,8-dihydronaphthalene  (cytosol)
   Genes: (Cyan7425_0354 or Cyan7425_2389) and (Cyan7425_0503) and (Cyan7425_2004 or Cyan7425_2583)

22. 1-Nitronaphthalene-7,8-oxide:glutathione R-transferase, EC 2.5.1.18
   GSH + 1-Nitronaphthalene-7,8-oxide ⇌ 1-Nitro-7-hydroxy-8-glutathionyl-7,8-dihydronaphthalene  (cytosol)
   Genes: (Cyan7425_0354 or Cyan7425_2389) and (Cyan7425_0503) and (Cyan7425_2004 or Cyan7425_2583)

23. RX:glutathione R-transferase, EC 2.5.1.18
   GSH + (1S,2R)-Naphthalene epoxide ⇌ (1S)-Hydroxy-(2S)-glutathionyl-1,2-dihydronaphthalene  (cytosol)
   Genes: (Cyan7425_0354 or Cyan7425_2389) and (Cyan7425_0503) and (Cyan7425_2004 or Cyan7425_2583)

24. RX:glutathione R-transferase, EC 2.5.1.18
   GSH + (1S,2R)-Naphthalene epoxide ⇌ (1R)-Glutathionyl-(2R)-hydroxy-1,2-dihydronaphthalene  (cytosol)
   Genes: (Cyan7425_0354 or Cyan7425_2389) and (Cyan7425_0503) and (Cyan7425_2004 or Cyan7425_2583)

25. RX:glutathione R-transferase, EC 2.5.1.18
   GSH + (1R,2S)-Naphthalene epoxide ⇌ (1R)-Hydroxy-(2R)-glutathionyl-1,2-dihydronaphthalene  (cytosol)
   Genes: (Cyan7425_0354 or Cyan7425_2389) and (Cyan7425_0503) and (Cyan7425_2004 or Cyan7425_2583)

Genes: Cyan7425_4050, Cyan7425_0214, Cyan7425_0354, Cyan7425_2389, Cyan7425_0503, Cyan7425_2004, Cyan7425_2583